Pathway figure: Ciclopirox targets cellular bioenergetics and activates ER stress to induce apoptosis in non-small cell lung cancer cells
Paper: Ciclopirox targets cellular bioenergetics and activates ER stress to induce apoptosis in non-small cell lung cancer cells. Junwan Lu, et al. Cell Commun Signal. 2022;20:37. PMC8943949, F7
Candidate Homo sapiens genes, from OCR of the figure and alias matching: CDH1, CDH2, MMP9, MMP2, ELF2, CASP3, CCND1, CDK4
Candidate Mus musculus genes, from OCR of the figure and alias matching: Cdh1, Cdh2, Mmp9, Mmp2, Elf2, Casp3, Ccnd1, Cdk4

Caption: Mechanisms of NSCLC cell proliferation, migration and invasion inhibition by CPX. CPX shows anti-tumor activities in NSCLC through arresting cell cycle, suppressing cell migration and invasion via the inhibition of EMT. CPX induces ROS generation, impairs mitochondrial respiration, and increases glycolysis capacity. The anticancer activity of CPX also depends on ROS and/or ROS-induced ER stress through PERK-eIF2α-ATF4-CHOP signaling pathway to initiate apoptosis in NSCLC cells
